Flvcr2 mouse PMID:32369453
GO-CAM causal activity model. Organism: Mus musculus.
Gene products: Flvcr2

Activities:
1. activity of Flvcr2 [PMID 32369453]
   occurs in: brain [PMID 32369453]
   is causally upstream of or within sprouting angiogenesis [PMID 32369453]

2. activity of Flvcr2 [PMID 32369453]
   occurs in: endothelial cell [PMID 32369453]
   is causally upstream of or within gene expression [PMID 32369453]

3. activity of Flvcr2 [PMID 32369453]
   occurs in: endothelial cell [PMID 32369453]
   is causally upstream of or within endothelial tip cell fate specification [PMID 32369453]

4. activity of Flvcr2 [PMID 32369453]
   occurs in: endothelial cell [PMID 32369453]
   is causally upstream of or within sprouting angiogenesis [PMID 32369453]

5. activity of Flvcr2 [PMID 32369453]
   is causally upstream of or within in utero embryonic development [PMID 32369453]

6. activity of Flvcr2 [PMID 32369453]
   is causally upstream of or within brain development [PMID 32369453]